Pathway figure: Hypothesis of metformin’s effect on low-level Pb-induced nephrotoxicity in rats
Paper: Metabolic profiling of metformin treatment for low-level Pb-induced nephrotoxicity in rat urine. Yu-Shen Huang, et al. Sci Rep. 2018;8:14587. PMC6167321, F6
Possible Homo sapiens genes, matched automatically to the figure's text: ALAD, GAA, SMR3B

Caption: Hypothesis of metformin’s effect on low-level Pb-induced nephrotoxicity in rats. To our knowledge, this is the first study demonstrate that low-level Pb-induced renal injury is closely correlated with excretion of d-LA, ALA and GAA. The main protective mechanism of metformin is through the methylglyoxal pathway, which reduces d-LA excretion.
